carrageenan degradation locus of Zobellia galactanivorans (PUL0319)
============================================================

Experimentally studied polysaccharide utilization locus (dbCAN-PUL).
Substrate: carrageenan
Direction: degradation
Organism: Zobellia galactanivorans
Genome: FP476056.1, 3465709-3473860
Loci: ZOBELLIA_2985-ZOBELLIA_2988
Evidence: microarray
PMID: 28983288
CAZyme families: GH5_42
Paper: Gene Expression Analysis of Zobellia galactanivorans during the Degradation of Algal Polysaccharides Reveals both Substrate-Specific and Shared Transcriptome-Wide Responses. 28983288, Front Microbiol. 2017 Sep 21;8:1808. doi: 10.3389/fmicb.2017.01808. eCollection 2017.

Flavobacteriia are recognized as key players in the marine carbon cycle, due to their ability to efficiently degrade algal polysaccharides both in the open ocean and in coastal regions. The chemical complexity of algal polysaccharides, their differences between algal groups and variations through time and space, imply that marine flavobacteria have evolved dedicated degradation mechanisms and regulation of their metabolism during interactions with algae. In the present study, we report the first transcriptome-wide gene expression analysis for an alga-associated flavobacterium during polysaccharide degradation. Zobellia galactanivorans Dsij(T), originally isolated from a red alga, was grown in minimal medium with either glucose (used as a reference monosaccharide) or one selected algal polysaccharide from brown (alginate, laminarin) or red algae (agar, porphyran, iota- or kappa-carrageenan) as sole carbon source. Expression profiles were determined using whole-genome microarrays. Integration of genomic knowledge with the automatic building of a co-expression network allowed the experimental validation of operon-like transcription units. Differential expression analysis revealed large transcriptomic shifts depending on the carbon source. Unexpectedly, transcriptomes shared common signatures when growing on chemically divergent polysaccharides from the same algal phylum. Together with the induction of numerous transcription factors, this hints at complex regulation events that fine-tune the cell behavior during interactions with algal biomass in the marine environment. The results further highlight genes and loci that may participate in polysaccharide utilization, notably encoding Carbohydrate Active enZymes (CAZymes) and glycan binding proteins together with a number of proteins of unknown function. This constitutes a set of candidate genes potentially representing new substrate specificities. By providing an unprecedented view of global transcriptomic responses during polysaccharide utilization in an alga-associated model flavobacterium, this study expands the current knowledge on the functional role of flavobacteria in the marine carbon cycle and on their interactions with algae.

Genes in order:

ZOBELLIA_2985, 1-2061 (-): signal transduction protein, TPR_1,TPR_1
ZOBELLIA_2986, 2314-3843 (-): CAZyme, GH5_42
ZOBELLIA_2987, 3840-5069 (-): Conserved hypothetical lipoprotein
ZOBELLIA_2988, 5066-8152 (-): Conserved hypothetical membrane protein